SynGO synapse annotation of Chrm1
Organism: Mus musculus
Type: Gene Ontology causal activity model
Rationale: The work established two agonists as selective for mAchR-1 activation by showing the agonist induced G-protein activation in hippocampal membranes from wild-type mice is lost in mAchR-1 knockout animals. These agonists selectively increased synaptic transmission in the CA1 and this agonist induced increase in synaptic transmission was lost in the mAChR-1 knockout mice.. Experimental description: Materials and Methods: Transverse hippocampal slices prepared from adult (6-9 weeks old) male C57/BL6J, wild-type (WT) or M1R KO mice............................
Gene products: Chrm1

Annotated activities:
1. activity of Chrm1 [knockout, patch-clamp recording, pharmacological assay: PMID 26472558]
   part of: postsynaptic modulation of chemical synaptic transmission (occurs in Schaffer collateral - CA1 synapse) [PMID 26472558]